A compound

[Properties]
Formula: C48H85N4O47P4R(R1)(R2)

[Reactions]
C22972 + H2O <=> this compound + Hexadecanoic acid (R12687, EC 3.-.-.-)
this compound + H2O <=> C22967 + Unsaturated fatty acid (R13395, EC 3.1.1.-)

[Pathways]
Glycosylphosphatidylinositol (GPI)-anchor biosynthesis (map00563)
Metabolic pathways (map01100)

This compound is C22966.
KEGG compound C22966
Also called: GPI-anchor biosynthesis intermediate 4

[Comment]
Generic compound in reaction hierarchy
R = unsaturated fatty acyl
R1 = fatty acyl
R2 = protein
Same as: G13353

[Cross-references]
PubChem: 503268969
